MNXR137618: S-adenosylmethione:2-demthylmenaquinone methyltransferase (menaquinone 7)

Reaction: S-adenosyl-L-homocysteine (MNXM1102167) + menaquinone-7 (MNXM12236) = S-adenosyl-L-methionine (MNXM1363767) + 2dmmq7 (MNXM90597)
Not balanced or not checked.
Compounds:
- S-adenosyl-L-homocysteine (MNXM1102167; chebi:57856), C14H20N6O5S, charge 0, SMILES NC1=NC=NC2=C1N=CN2[C@@H]1O[C@H](CSCC[C@H]([NH3+])C(=O)[O-])[C@@H](O)[C@H]1O
- menaquinone-7 (MNXM12236; chebi:44245), C46H64O2, charge 0, SMILES CC(C)=CCC/C(C)=C/CC/C(C)=C/CC/C(C)=C/CC/C(C)=C/CC/C(C)=C/CC/C(C)=C/CC1=C(C)C(=O)C2=CC=CC=C2C1=O
- S-adenosyl-L-methionine (MNXM1363767; chebi:59789), C15H23N6O5S, charge 1, SMILES C[S+](CC[C@H]([NH3+])C(=O)[O-])C[C@H]1O[C@@H](N2C=NC3=C2N=CN=C3N)[C@H](O)[C@@H]1O
- 2dmmq7 (MNXM90597; seedM:cpd11425)

The same reaction in each source database:
- ModelSEED rxn13661 (S-adenosylmethione:2-demthylmenaquinone methyltransferase (menaquinone 7); AMMQT7_2): S-Adenosyl-L-methionine + 2dmmq7 = S-Adenosyl-homocysteine + H+ + Menaquinone 7
